H2AC14
Organism: Homo sapiens
Identifier: Q99878
Protein name: Histone H2A type 1-J

Regulation collected from pathway and interaction resources:
- DZIP3 (E3 ubiquitin-protein ligase DZIP3) activates H2AC14 [SIGNOR; PMID 18206970]
- SLBP (Histone RNA hairpin-binding protein) activates H2AC14 [SIGNOR; PMID 19155325]
- FOXP3 (Forkhead box protein P3) regulates transcription of H2AC14 [HTRIdb; PMID 20554955]
- Monoubiquitination at Lys119 by DZIP3 [SIGNOR; PMID 18206970]

Intercellular roles and location: ecm, intracellular